A compound

Properties
* Formula: C21H32N7O18P3
* Exact mass: 763.1017
* Mol weight: 763.44

Reactions
* ADP + this compound <=> AMP + Orthophosphate + NADPH (R10268, EC 4.2.1.136)
* (6R)-6beta-Hydroxy-1,4,5,6-tetrahydronicotinamide-adenine dinucleotide phosphate <=> this compound (R10281, EC 5.1.99.6)
* ATP + this compound <=> ADP + Orthophosphate + NADPH (R10288, EC 4.2.1.93)

Name of this compound: (6S)-6beta-Hydroxy-1,4,5,6-tetrahydronicotinamide-adenine dinucleotide phosphate
KEGG compound C04899
Also called: (S)-NADPH-hydrate; (S)-NADPHX; (6S)-6beta-Hydroxy-1,4,5,6-tetrahydronicotinamide-adenine dinucleotide 2'-phosphate

Cross-references
* PubChem: 7449
* ChEBI: 64084
* PDB-CCD: NPW[PDBj]
* NIKKAJI: J2.760.244D
